Organism: Pseudomonas aeruginosa PAO1
Location: Cytoplasmic
General function: base-excision repair, DNA repair
Specific function: uracil DNA N-glycosylase activity, hydrolase activity, hydrolyzing N-glycosyl compounds

Reactions:
DNA-with-Uracils + Water => DNA-containing-a-Apyrimidinic-Sites + Uracil

Gene Ontology:
Function: uracil DNA N-glycosylase activity; hydrolase activity, hydrolyzing N-glycosyl compounds
Process: base-excision repair; DNA repair

Protein: uracil-DNA glycosylase (ung, PA0750)